A KEGG ortholog group

Reactions catalysed
* Geranyl diphosphate + Isopentenyl diphosphate <=> 2-cis,6-trans-Farnesyl diphosphate + Diphosphate (R08528)

Pathways
* Terpenoid backbone biosynthesis (map00900)
* Biosynthesis of secondary metabolites (map01110)

Functional classification
* KEGG Orthology (KO) > Brite Hierarchies > Protein families: metabolism > Prenyltransferases
* Enzymes > 2. Transferases > 2.5  Transferring alkyl or aryl groups, other than methyl groups > 2.5.1  Transferring alkyl or aryl groups, other than methyl groups (only sub-subclass identified to date) > 2.5.1.68  (2Z,6E)-farnesyl diphosphate synthase
* Prenyltransferases > Terpene biosynthesis > Prenyl diphosphate synthase

Name of this ortholog: short-chain Z-isoprenyl diphosphate synthase
KEGG ortholog K12503
Symbol: uppS
EC: 2.5.1.68

Genes in model organisms
* Mycobacterium tuberculosis H37Rv: Rv1086

Cross-references
* COG: COG0020
* GO: 0033850

References
* Schulbach MC et al. Identification of a short (C15) chain Z-isoprenyl diphosphate synthase and a homologous long (C50) chain isoprenyl diphosphate synthase in Mycobacterium tuberculosis. J Biol Chem 275:22876-81 (2000) doi:10.1074/jbc.M003194200
